TRAPPC6B: pathway-derived functional interactions
Reactome functional interaction network. Organism: Homo sapiens.

- TRAPPC6B acts on [catalysis, same complex, shared input] RAB1A.
- TRAPPC6B acts on [catalysis] CHM, CHML, GDI1, GDI2.
- TRAPPC6B is acted on by [catalysis] CSNK1D.
- TRAPPC6B is acted on by [expression control] EP300.
- TRAPPC6B is functionally linked, without direction, to [same complex, shared input] AREG, CD59, CNIH1, CNIH2, CNIH3, COL7A1, CTSC, CTSZ, F5, F8, FOLR1, GOLGA2, GORASP1, GOSR2, GRIA1, LMAN1, MCFD2, SEC13, SEC22B, SEC23A, SEC23IP, SEC24A, SEC24B, SEC24C, SEC24D, SEC31A, SERPINA1, STX5, TGFA, TMED10, TMED2, USO1.
- TRAPPC6B is functionally linked, without direction, to [same complex] TRAPPC1, TRAPPC10, TRAPPC11, TRAPPC12, TRAPPC13, TRAPPC2B, TRAPPC2L, TRAPPC3, TRAPPC4, TRAPPC5, TRAPPC6A, TRAPPC8, TRAPPC9.